T-box(Val) regulon
Clostridium tetani E88, RegPrecise 3

Biological process: Amino acid metabolism
Effector: Val-tRNA
Regulator family: RF00230
Regulog: T-box(Val) - Clostridiaceae
Regulator type: RNA regulatory element
Size: 1 genes in 1 operons
Method: comparative genomics reconstruction; positions are relative to the first gene's start codon

Regulated operons:
Operon valS
  Element: AATAAAAGCTGTGAA... at -307 (score 104)
  valS (CTC02302): Valyl-tRNA synthetase (EC 6.1.1.9)
